A compound

Properties
Formula: C15H12O4
Exact mass: 256.0736
Mol weight: 256.25

Reactions
Cinnamoyl-CoA + 3 Malonyl-CoA <=> this compound + 4 CoA + 3 CO2 (R07987, EC 2.3.1.74)
this compound <=> Pinocembrin (R07990, EC 5.5.1.6)

Pathways
Flavonoid biosynthesis (map00941)

Classification
Lipids > PK  Polyketides > PK12 Flavonoids > PK1212 Chalcones and dihydrochalcones
Phytochemical compounds > Flavonoids > Flavonoids > Chalcones

Name of this compound: Pinocembrin chalcone
KEGG compound C16404

Cross-references
PubChem: 47205702
LIPIDMAPS: LMPK12120243
KNApSAcK: C00006933
NIKKAJI: J258.619C
